MNXR158253: HMR 0185

Reaction: undecanoyl-CoA [side 1] = undecanoyl-CoA [side 2]
Mass and charge balanced. Transport between compartments.
Compounds:
- undecanoyl-CoA (MNXM1104752; chebi:77547), C32H52N7O17P3S, charge -4, SMILES CCCCCCCCCCC(=O)SCCNC(=O)CCNC(=O)[C@H](O)C(C)(C)COP(=O)([O-])OP(=O)([O-])OC[C@H]1O[C@@H](N2C=NC3=C2N=CN=C3N)[C@H](O)[C@@H]1OP(=O)([O-])[O-]

The same reaction in each source database:
- BiGG HMR_0185 (HMR 0185): Undecanoyl Coenzyme A [mitochondrion] = Undecanoyl Coenzyme A [cytosol]
- VMH HMR_0185: Undecanoyl-CoA [cytosol] => Undecanoyl-CoA [mitochondrion]
